Pathway figure: Molecular signaling pathways involved in Cerebral Cavernous Malformations
Paper: Molecular Pathways and Circulating Biomarkers in Cerebral Cavernous Malformations—A Systematic Review. Hanah Hadice Karadachi, et al. Int J Mol Sci. 2026 Mar;27(5). PMC12985414, F1
Possible Homo sapiens genes, matched automatically to the figure's text: RASIP1, CTNNB1, CDH5, TLR4, RHOA, KLF2, KLF4, CCM2, CDC42, SRC, PTEN, DEPTOR

Caption: Molecular signaling pathways involved in Cerebral Cavernous Malformations. The CCM complex is composed of three different proteins, CCM1/KRIT1, CCM2, and CCM3 (PDCD10), which in normal conditions acts as an inhibitor of MAP3K3 Kinase, MEKK3. Proinflammatory signaling through TLR-4 serves as an activating input to MEKK3 signaling. In CCM disease, the loss of function of any of the components in CCM complex causes a subsequent release of MEKK3 in response to TLR-4 activation, leading to an upregulation of different transcription factors mediated at the nucleus by KLF2/4. The downstream KLF2/4 activation triggers cell autonomous pathways through PI3K signaling and RhoA/ROCK pathway, as well as cell non-autonomous effects through activation of ADAMTS5, which causes a subsequent cleavage of versican polymers and other extracellular matrix components. Activation of RhoA/ROCK signaling pathway results in stress fiber formation causing a dysregulation of endothelial cell junctions, thus increasing vascular permeability. VEGFR2 activation is another proposed mechanism for PI3K-mTOR signaling upregulation, resulting in the synthesis of various angiogenic factors. CCM1/KRIT1, Krev Interaction Trapped Protein 1; CCM2/MGC4607, Malcaverin Protein; CCM3/PDCD10, Programmed Cell Death 10 Protein; CDC42, Cell Division Control Protein 42; MEKK3, dual specificity mitogen-activated protein kinase kinase 3; TLR-4, Toll-Like Receptor-4; LPS, Lipopolysaccharide; VEGF, Vascular Endothelial Growth Factor; VEGFR2, Vascular Endothelial Growth Factor Receptor-2; SRC, Proto-oncogene Tyrosine-protein Kinase; Sck, Shc-related Adaptor Protein; VRAP, VEGF Receptor-Associated Protein; PI3K, Phosphoinositide 3-Kinase; PTEN, Phosphatase and Tensin Homolog; p38, Mitogen-Activated Protein Kinase-38; MAPK, Mitogen-Activated Protein Kinase; HSP27, Heat Shock Protein-27; mTORC1, Mammalian Target of Rapamycin Complex-1; mTOR, Mammalian Target of Rapamycin; Raptor, Regulatory-Associated Protein of mTOR; Deptor, Domain-Containing mTOR-interacting Protein; mLST8, Target of Rapamycin Complex Subunit LST8/Mammalian Lethal with SEC13 Protein-8; PRAS40, Proline-Rich Akt Substrate of 40kDa; KLF-2/4, Krüppel-Like Factor-2/4; RhoA, Ras Homolog Family Member A; ROCK, Rho-Associated Protein Kinase; Rasip-1, Ras-Interacting Protein-1; ADAMTS5, A Disintegrin and Metalloproteinase with Thrombospondin Motifs-5, ECM, Extracellular Matrix; JAM, Junctional Adhesion Molecule. Adapted from Snellings D et al. 2022 [28]
